AdaA regulon
Bacillus subtilis 168, DBTBS 4.1

adaptative response to DNA alkylation; positive regulation of the adaAB operon

Regulator gene: methylphosphotriester-DNA alkyltransferase and transcriptional regulator (AraC/XylS family)
Factor type: AraC/XylS
Positions: relative to the transcription start

Activated targets (3):
Operon adaAB
  - adaA, methylphosphotriester-DNA alkyltransferase and transcriptional regulator (AraC/XylS family): SigA promoter, Morohoshi F, et al. (1993): FT
  - adaB, O6-methylguanine-DNA methyltransferase; prophage 1 region
- alkA, DNA-3-methyladenine glycosylase; prophage 1 region: SigA promoter, site AGAATGTAATAGCAAGATAACAAAATGAGTAAAGATGATTATGTGA at -58:-13, Morohoshi F, et al. (1993): FT
